ACTL6A (Homo sapiens): relations recorded in Comparative Toxicogenomics Database
This database curates links between chemicals and genes. Its gene-to-gene pairs are inferred by rule, often only because both genes are linked to the same chemical, so the cited papers may not show a direct effect.

ACTL6A has its state changed by AQP7 [PMID 11972053, 32406909]; AQP9 [PMID 11972053, 19341753, 32406909]; AS3MT [PMID 28537708, 32406909]; CTSL [PMID 23968587, 32406909]; GSTO1 [PMID 16930657, 32406909]; PNP [PMID 12928150, 19248796, 32406909]; SLCO1B1 [PMID 16479312, 32406909].
ACTL6A is affected by Arsenic [PMID 25304211]; CGP 52608 [PMID 28238834]; aristolochic acid A [PMID 33212167]; arsenite(3-) [PMID 32406909]; benzo[a]pyrene [PMID 21632981, 33278487]; bisphenol A [PMID 26063408, 29275510]; cadmium atom [PMID 35301059]; caffeine [PMID 35688186]; dicrotophos [PMID 28302478]; geraniol [PMID 27683099]; ivermectin [PMID 32959892]; lead(0) [PMID 28903495]; nickel atom [PMID 23195993]; picoxystrobin [PMID 33512557]; rotenone [PMID 33512557]; urethane [PMID 28818685].
ACTL6A is in a complex with G3BP1; RORA.